Insulin-like growth factor 1 regulates growth of endometrial carcinoma through PI3k signaling pathway
Insulin-like growth factor 1 regulates growth of endometrial carcinoma through PI3k signaling pathway in insulin-resistant type 2 diabetes. Congwei Dai, et al. Am J Transl Res. 2016;8(8):3329-3336. PMC5009385, Figure 7

Schematic of the model. High IGF2R in T2DM may increase the sensitivity of IGF1R to IGF-1 to increase EM cell growth.

Text mining of the figure suggests these Homo sapiens genes: IGF1, IGF2, IGF1R, IGF2R, CCND1
